4-(5-benzo(1,3)dioxol-5-yl-4-pyridin-2-yl-1H-imidazol-2-yl)benzamide (part 115 of 119)
Homo sapiens, Comparative Toxicogenomics Database, MeSH C459179

- [NOG protein co-treated with Valproic Acid co-treated with dorsomorphin co-treated with 4-(5-benzo(1,3)dioxol-5-yl-4-pyridin-2-yl-1H-imidazol-2-yl)benzamide] results in increased expression of THRB mRNA (PMID 27188386)
- [NOG protein co-treated with Valproic Acid co-treated with dorsomorphin co-treated with 4-(5-benzo(1,3)dioxol-5-yl-4-pyridin-2-yl-1H-imidazol-2-yl)benzamide] results in increased expression of THSD7B mRNA (PMID 27188386)
- [NOG protein co-treated with Valproic Acid co-treated with dorsomorphin co-treated with 4-(5-benzo(1,3)dioxol-5-yl-4-pyridin-2-yl-1H-imidazol-2-yl)benzamide] results in increased expression of TIFA mRNA (PMID 27188386)
- [NOG protein co-treated with Valproic Acid co-treated with dorsomorphin co-treated with 4-(5-benzo(1,3)dioxol-5-yl-4-pyridin-2-yl-1H-imidazol-2-yl)benzamide] results in increased expression of TIMM10 mRNA (PMID 27188386)
- [NOG protein co-treated with Valproic Acid co-treated with dorsomorphin co-treated with 4-(5-benzo(1,3)dioxol-5-yl-4-pyridin-2-yl-1H-imidazol-2-yl)benzamide] results in increased expression of TIPIN mRNA (PMID 27188386)
- [NOG protein co-treated with Valproic Acid co-treated with dorsomorphin co-treated with 4-(5-benzo(1,3)dioxol-5-yl-4-pyridin-2-yl-1H-imidazol-2-yl)benzamide] results in increased expression of TJP2 mRNA (PMID 27188386)
- [NOG protein co-treated with Valproic Acid co-treated with dorsomorphin co-treated with 4-(5-benzo(1,3)dioxol-5-yl-4-pyridin-2-yl-1H-imidazol-2-yl)benzamide] results in increased expression of TKTL1 mRNA (PMID 27188386)
- [NOG protein co-treated with Valproic Acid co-treated with dorsomorphin co-treated with 4-(5-benzo(1,3)dioxol-5-yl-4-pyridin-2-yl-1H-imidazol-2-yl)benzamide] results in increased expression of TLN2 mRNA (PMID 27188386)
- [NOG protein co-treated with Valproic Acid co-treated with dorsomorphin co-treated with 4-(5-benzo(1,3)dioxol-5-yl-4-pyridin-2-yl-1H-imidazol-2-yl)benzamide] results in increased expression of TLR3 mRNA (PMID 27188386)
- [NOG protein co-treated with Valproic Acid co-treated with dorsomorphin co-treated with 4-(5-benzo(1,3)dioxol-5-yl-4-pyridin-2-yl-1H-imidazol-2-yl)benzamide] results in increased expression of TMBIM6 mRNA (PMID 27188386)
- [NOG protein co-treated with Valproic Acid co-treated with dorsomorphin co-treated with 4-(5-benzo(1,3)dioxol-5-yl-4-pyridin-2-yl-1H-imidazol-2-yl)benzamide] results in increased expression of TMCC3 mRNA (PMID 27188386)
- [NOG protein co-treated with Valproic Acid co-treated with dorsomorphin co-treated with 4-(5-benzo(1,3)dioxol-5-yl-4-pyridin-2-yl-1H-imidazol-2-yl)benzamide] results in increased expression of TMCO4 mRNA (PMID 27188386)
- [NOG protein co-treated with Valproic Acid co-treated with dorsomorphin co-treated with 4-(5-benzo(1,3)dioxol-5-yl-4-pyridin-2-yl-1H-imidazol-2-yl)benzamide] results in increased expression of TMED5 mRNA (PMID 27188386)
- [NOG protein co-treated with Valproic Acid co-treated with dorsomorphin co-treated with 4-(5-benzo(1,3)dioxol-5-yl-4-pyridin-2-yl-1H-imidazol-2-yl)benzamide] results in increased expression of TMEFF2 mRNA (PMID 27188386)
- [NOG protein co-treated with Valproic Acid co-treated with dorsomorphin co-treated with 4-(5-benzo(1,3)dioxol-5-yl-4-pyridin-2-yl-1H-imidazol-2-yl)benzamide] results in increased expression of TMEM100 mRNA (PMID 27188386)
- [NOG protein co-treated with Valproic Acid co-treated with dorsomorphin co-treated with 4-(5-benzo(1,3)dioxol-5-yl-4-pyridin-2-yl-1H-imidazol-2-yl)benzamide] results in increased expression of TMEM107 mRNA (PMID 27188386)
- [NOG protein co-treated with Valproic Acid co-treated with dorsomorphin co-treated with 4-(5-benzo(1,3)dioxol-5-yl-4-pyridin-2-yl-1H-imidazol-2-yl)benzamide] results in increased expression of TMEM117 mRNA (PMID 27188386)
- [NOG protein co-treated with Valproic Acid co-treated with dorsomorphin co-treated with 4-(5-benzo(1,3)dioxol-5-yl-4-pyridin-2-yl-1H-imidazol-2-yl)benzamide] results in increased expression of TMEM125 mRNA (PMID 27188386)
- [NOG protein co-treated with Valproic Acid co-treated with dorsomorphin co-treated with 4-(5-benzo(1,3)dioxol-5-yl-4-pyridin-2-yl-1H-imidazol-2-yl)benzamide] results in increased expression of TMEM139 mRNA (PMID 27188386)
- [NOG protein co-treated with Valproic Acid co-treated with dorsomorphin co-treated with 4-(5-benzo(1,3)dioxol-5-yl-4-pyridin-2-yl-1H-imidazol-2-yl)benzamide] results in increased expression of TMEM144 mRNA (PMID 27188386)
- [NOG protein co-treated with Valproic Acid co-treated with dorsomorphin co-treated with 4-(5-benzo(1,3)dioxol-5-yl-4-pyridin-2-yl-1H-imidazol-2-yl)benzamide] results in increased expression of TMEM154 mRNA (PMID 27188386)
- [NOG protein co-treated with Valproic Acid co-treated with dorsomorphin co-treated with 4-(5-benzo(1,3)dioxol-5-yl-4-pyridin-2-yl-1H-imidazol-2-yl)benzamide] results in increased expression of TMEM163 mRNA (PMID 27188386)
- [NOG protein co-treated with Valproic Acid co-treated with dorsomorphin co-treated with 4-(5-benzo(1,3)dioxol-5-yl-4-pyridin-2-yl-1H-imidazol-2-yl)benzamide] results in increased expression of TMEM205 mRNA (PMID 27188386)
- [NOG protein co-treated with Valproic Acid co-treated with dorsomorphin co-treated with 4-(5-benzo(1,3)dioxol-5-yl-4-pyridin-2-yl-1H-imidazol-2-yl)benzamide] results in increased expression of TMEM243 mRNA (PMID 27188386)
- [NOG protein co-treated with Valproic Acid co-treated with dorsomorphin co-treated with 4-(5-benzo(1,3)dioxol-5-yl-4-pyridin-2-yl-1H-imidazol-2-yl)benzamide] results in increased expression of TMEM255A mRNA (PMID 27188386)
- [NOG protein co-treated with Valproic Acid co-treated with dorsomorphin co-treated with 4-(5-benzo(1,3)dioxol-5-yl-4-pyridin-2-yl-1H-imidazol-2-yl)benzamide] results in increased expression of TMEM30A mRNA (PMID 27188386)
- [NOG protein co-treated with Valproic Acid co-treated with dorsomorphin co-treated with 4-(5-benzo(1,3)dioxol-5-yl-4-pyridin-2-yl-1H-imidazol-2-yl)benzamide] results in increased expression of TMEM30B mRNA (PMID 27188386)
- [NOG protein co-treated with Valproic Acid co-treated with dorsomorphin co-treated with 4-(5-benzo(1,3)dioxol-5-yl-4-pyridin-2-yl-1H-imidazol-2-yl)benzamide] results in increased expression of TMEM37 mRNA (PMID 27188386)
- [NOG protein co-treated with Valproic Acid co-treated with dorsomorphin co-treated with 4-(5-benzo(1,3)dioxol-5-yl-4-pyridin-2-yl-1H-imidazol-2-yl)benzamide] results in increased expression of TMEM38B mRNA (PMID 27188386)
- [NOG protein co-treated with Valproic Acid co-treated with dorsomorphin co-treated with 4-(5-benzo(1,3)dioxol-5-yl-4-pyridin-2-yl-1H-imidazol-2-yl)benzamide] results in increased expression of TMEM53 mRNA (PMID 27188386)
- [NOG protein co-treated with Valproic Acid co-treated with dorsomorphin co-treated with 4-(5-benzo(1,3)dioxol-5-yl-4-pyridin-2-yl-1H-imidazol-2-yl)benzamide] results in increased expression of TMEM54 mRNA (PMID 27188386)
- [NOG protein co-treated with Valproic Acid co-treated with dorsomorphin co-treated with 4-(5-benzo(1,3)dioxol-5-yl-4-pyridin-2-yl-1H-imidazol-2-yl)benzamide] results in increased expression of TMEM62 mRNA (PMID 27188386)
- [NOG protein co-treated with Valproic Acid co-treated with dorsomorphin co-treated with 4-(5-benzo(1,3)dioxol-5-yl-4-pyridin-2-yl-1H-imidazol-2-yl)benzamide] results in increased expression of TMEM64 mRNA (PMID 27188386)
- [NOG protein co-treated with Valproic Acid co-treated with dorsomorphin co-treated with 4-(5-benzo(1,3)dioxol-5-yl-4-pyridin-2-yl-1H-imidazol-2-yl)benzamide] results in increased expression of TMEM74B mRNA (PMID 27188386)
- [NOG protein co-treated with Valproic Acid co-treated with dorsomorphin co-treated with 4-(5-benzo(1,3)dioxol-5-yl-4-pyridin-2-yl-1H-imidazol-2-yl)benzamide] results in increased expression of TMOD2 mRNA (PMID 27188386)
- [NOG protein co-treated with Valproic Acid co-treated with dorsomorphin co-treated with 4-(5-benzo(1,3)dioxol-5-yl-4-pyridin-2-yl-1H-imidazol-2-yl)benzamide] results in increased expression of TMPRSS11E mRNA (PMID 27188386)
- [NOG protein co-treated with Valproic Acid co-treated with dorsomorphin co-treated with 4-(5-benzo(1,3)dioxol-5-yl-4-pyridin-2-yl-1H-imidazol-2-yl)benzamide] results in increased expression of TMPRSS13 mRNA (PMID 27188386)
- [NOG protein co-treated with Valproic Acid co-treated with dorsomorphin co-treated with 4-(5-benzo(1,3)dioxol-5-yl-4-pyridin-2-yl-1H-imidazol-2-yl)benzamide] results in increased expression of TMPRSS2 mRNA (PMID 27188386)
- [NOG protein co-treated with Valproic Acid co-treated with dorsomorphin co-treated with 4-(5-benzo(1,3)dioxol-5-yl-4-pyridin-2-yl-1H-imidazol-2-yl)benzamide] results in increased expression of TMT1A mRNA (PMID 27188386)
- [NOG protein co-treated with Valproic Acid co-treated with dorsomorphin co-treated with 4-(5-benzo(1,3)dioxol-5-yl-4-pyridin-2-yl-1H-imidazol-2-yl)benzamide] results in increased expression of TMTC3 mRNA (PMID 27188386)
- [NOG protein co-treated with Valproic Acid co-treated with dorsomorphin co-treated with 4-(5-benzo(1,3)dioxol-5-yl-4-pyridin-2-yl-1H-imidazol-2-yl)benzamide] results in increased expression of TNFRSF10C mRNA (PMID 27188386)
- [NOG protein co-treated with Valproic Acid co-treated with dorsomorphin co-treated with 4-(5-benzo(1,3)dioxol-5-yl-4-pyridin-2-yl-1H-imidazol-2-yl)benzamide] results in increased expression of TNFRSF11A mRNA (PMID 27188386)
- [NOG protein co-treated with Valproic Acid co-treated with dorsomorphin co-treated with 4-(5-benzo(1,3)dioxol-5-yl-4-pyridin-2-yl-1H-imidazol-2-yl)benzamide] results in increased expression of TNFRSF12A mRNA (PMID 27188386)
- [NOG protein co-treated with Valproic Acid co-treated with dorsomorphin co-treated with 4-(5-benzo(1,3)dioxol-5-yl-4-pyridin-2-yl-1H-imidazol-2-yl)benzamide] results in increased expression of TNFRSF21 mRNA (PMID 27188386)
- [NOG protein co-treated with Valproic Acid co-treated with dorsomorphin co-treated with 4-(5-benzo(1,3)dioxol-5-yl-4-pyridin-2-yl-1H-imidazol-2-yl)benzamide] results in increased expression of TNFSF11 mRNA (PMID 27188386)
- [NOG protein co-treated with Valproic Acid co-treated with dorsomorphin co-treated with 4-(5-benzo(1,3)dioxol-5-yl-4-pyridin-2-yl-1H-imidazol-2-yl)benzamide] results in increased expression of TNFSF9 mRNA (PMID 27188386)
- [NOG protein co-treated with Valproic Acid co-treated with dorsomorphin co-treated with 4-(5-benzo(1,3)dioxol-5-yl-4-pyridin-2-yl-1H-imidazol-2-yl)benzamide] results in increased expression of TNIK mRNA (PMID 27188386)
- [NOG protein co-treated with Valproic Acid co-treated with dorsomorphin co-treated with 4-(5-benzo(1,3)dioxol-5-yl-4-pyridin-2-yl-1H-imidazol-2-yl)benzamide] results in increased expression of TNS1 mRNA (PMID 27188386)
- [NOG protein co-treated with Valproic Acid co-treated with dorsomorphin co-treated with 4-(5-benzo(1,3)dioxol-5-yl-4-pyridin-2-yl-1H-imidazol-2-yl)benzamide] results in increased expression of TOMM40L mRNA (PMID 27188386)
- [NOG protein co-treated with Valproic Acid co-treated with dorsomorphin co-treated with 4-(5-benzo(1,3)dioxol-5-yl-4-pyridin-2-yl-1H-imidazol-2-yl)benzamide] results in increased expression of TOMM5 mRNA (PMID 27188386)
- [NOG protein co-treated with Valproic Acid co-treated with dorsomorphin co-treated with 4-(5-benzo(1,3)dioxol-5-yl-4-pyridin-2-yl-1H-imidazol-2-yl)benzamide] results in increased expression of TOX2 mRNA (PMID 27188386)
- [NOG protein co-treated with Valproic Acid co-treated with dorsomorphin co-treated with 4-(5-benzo(1,3)dioxol-5-yl-4-pyridin-2-yl-1H-imidazol-2-yl)benzamide] results in increased expression of TOX mRNA (PMID 27188386)
- [NOG protein co-treated with Valproic Acid co-treated with dorsomorphin co-treated with 4-(5-benzo(1,3)dioxol-5-yl-4-pyridin-2-yl-1H-imidazol-2-yl)benzamide] results in increased expression of TP63 mRNA (PMID 27188386)
- [NOG protein co-treated with Valproic Acid co-treated with dorsomorphin co-treated with 4-(5-benzo(1,3)dioxol-5-yl-4-pyridin-2-yl-1H-imidazol-2-yl)benzamide] results in increased expression of TPCN2 mRNA (PMID 27188386)
- [NOG protein co-treated with Valproic Acid co-treated with dorsomorphin co-treated with 4-(5-benzo(1,3)dioxol-5-yl-4-pyridin-2-yl-1H-imidazol-2-yl)benzamide] results in increased expression of TPD52L1 mRNA (PMID 27188386)
- [NOG protein co-treated with Valproic Acid co-treated with dorsomorphin co-treated with 4-(5-benzo(1,3)dioxol-5-yl-4-pyridin-2-yl-1H-imidazol-2-yl)benzamide] results in increased expression of TPI1 mRNA (PMID 27188386)
- [NOG protein co-treated with Valproic Acid co-treated with dorsomorphin co-treated with 4-(5-benzo(1,3)dioxol-5-yl-4-pyridin-2-yl-1H-imidazol-2-yl)benzamide] results in increased expression of TPTE2P6 mRNA (PMID 27188386)
- [NOG protein co-treated with Valproic Acid co-treated with dorsomorphin co-treated with 4-(5-benzo(1,3)dioxol-5-yl-4-pyridin-2-yl-1H-imidazol-2-yl)benzamide] results in increased expression of TRABD2A mRNA (PMID 27188386)
- [NOG protein co-treated with Valproic Acid co-treated with dorsomorphin co-treated with 4-(5-benzo(1,3)dioxol-5-yl-4-pyridin-2-yl-1H-imidazol-2-yl)benzamide] results in increased expression of TRADD mRNA (PMID 27188386)
- [NOG protein co-treated with Valproic Acid co-treated with dorsomorphin co-treated with 4-(5-benzo(1,3)dioxol-5-yl-4-pyridin-2-yl-1H-imidazol-2-yl)benzamide] results in increased expression of TRAF3IP2 mRNA (PMID 27188386)
- [NOG protein co-treated with Valproic Acid co-treated with dorsomorphin co-treated with 4-(5-benzo(1,3)dioxol-5-yl-4-pyridin-2-yl-1H-imidazol-2-yl)benzamide] results in increased expression of TRAK2 mRNA (PMID 27188386)
- [NOG protein co-treated with Valproic Acid co-treated with dorsomorphin co-treated with 4-(5-benzo(1,3)dioxol-5-yl-4-pyridin-2-yl-1H-imidazol-2-yl)benzamide] results in increased expression of TRAPPC2L mRNA (PMID 27188386)
- [NOG protein co-treated with Valproic Acid co-treated with dorsomorphin co-treated with 4-(5-benzo(1,3)dioxol-5-yl-4-pyridin-2-yl-1H-imidazol-2-yl)benzamide] results in increased expression of TRBC1 mRNA (PMID 27188386)
- [NOG protein co-treated with Valproic Acid co-treated with dorsomorphin co-treated with 4-(5-benzo(1,3)dioxol-5-yl-4-pyridin-2-yl-1H-imidazol-2-yl)benzamide] results in increased expression of TRGC1 mRNA (PMID 27188386)
- [NOG protein co-treated with Valproic Acid co-treated with dorsomorphin co-treated with 4-(5-benzo(1,3)dioxol-5-yl-4-pyridin-2-yl-1H-imidazol-2-yl)benzamide] results in increased expression of TRHDE mRNA (PMID 27188386)
- [NOG protein co-treated with Valproic Acid co-treated with dorsomorphin co-treated with 4-(5-benzo(1,3)dioxol-5-yl-4-pyridin-2-yl-1H-imidazol-2-yl)benzamide] results in increased expression of TRIB3 mRNA (PMID 27188386)
- [NOG protein co-treated with Valproic Acid co-treated with dorsomorphin co-treated with 4-(5-benzo(1,3)dioxol-5-yl-4-pyridin-2-yl-1H-imidazol-2-yl)benzamide] results in increased expression of TRIM14 mRNA (PMID 27188386)
- [NOG protein co-treated with Valproic Acid co-treated with dorsomorphin co-treated with 4-(5-benzo(1,3)dioxol-5-yl-4-pyridin-2-yl-1H-imidazol-2-yl)benzamide] results in increased expression of TRIM25 mRNA (PMID 27188386)
- [NOG protein co-treated with Valproic Acid co-treated with dorsomorphin co-treated with 4-(5-benzo(1,3)dioxol-5-yl-4-pyridin-2-yl-1H-imidazol-2-yl)benzamide] results in increased expression of TRIM38 mRNA (PMID 27188386)
- [NOG protein co-treated with Valproic Acid co-treated with dorsomorphin co-treated with 4-(5-benzo(1,3)dioxol-5-yl-4-pyridin-2-yl-1H-imidazol-2-yl)benzamide] results in increased expression of TRIM69 mRNA (PMID 27188386)
- [NOG protein co-treated with Valproic Acid co-treated with dorsomorphin co-treated with 4-(5-benzo(1,3)dioxol-5-yl-4-pyridin-2-yl-1H-imidazol-2-yl)benzamide] results in increased expression of TRIM6 mRNA (PMID 27188386)
- [NOG protein co-treated with Valproic Acid co-treated with dorsomorphin co-treated with 4-(5-benzo(1,3)dioxol-5-yl-4-pyridin-2-yl-1H-imidazol-2-yl)benzamide] results in increased expression of TRIM9 mRNA (PMID 27188386)
- [NOG protein co-treated with Valproic Acid co-treated with dorsomorphin co-treated with 4-(5-benzo(1,3)dioxol-5-yl-4-pyridin-2-yl-1H-imidazol-2-yl)benzamide] results in increased expression of TRMT9B mRNA (PMID 27188386)
- [NOG protein co-treated with Valproic Acid co-treated with dorsomorphin co-treated with 4-(5-benzo(1,3)dioxol-5-yl-4-pyridin-2-yl-1H-imidazol-2-yl)benzamide] results in increased expression of TRNP1 mRNA (PMID 27188386)
- [NOG protein co-treated with Valproic Acid co-treated with dorsomorphin co-treated with 4-(5-benzo(1,3)dioxol-5-yl-4-pyridin-2-yl-1H-imidazol-2-yl)benzamide] results in increased expression of TRPA1 mRNA (PMID 27188386)
- [NOG protein co-treated with Valproic Acid co-treated with dorsomorphin co-treated with 4-(5-benzo(1,3)dioxol-5-yl-4-pyridin-2-yl-1H-imidazol-2-yl)benzamide] results in increased expression of TRPS1 mRNA (PMID 27188386)
- [NOG protein co-treated with Valproic Acid co-treated with dorsomorphin co-treated with 4-(5-benzo(1,3)dioxol-5-yl-4-pyridin-2-yl-1H-imidazol-2-yl)benzamide] results in increased expression of TSHZ1 mRNA (PMID 27188386)
- [NOG protein co-treated with Valproic Acid co-treated with dorsomorphin co-treated with 4-(5-benzo(1,3)dioxol-5-yl-4-pyridin-2-yl-1H-imidazol-2-yl)benzamide] results in increased expression of TSLP mRNA (PMID 27188386)
- [NOG protein co-treated with Valproic Acid co-treated with dorsomorphin co-treated with 4-(5-benzo(1,3)dioxol-5-yl-4-pyridin-2-yl-1H-imidazol-2-yl)benzamide] results in increased expression of TSPAN7 mRNA (PMID 27188386)
- [NOG protein co-treated with Valproic Acid co-treated with dorsomorphin co-treated with 4-(5-benzo(1,3)dioxol-5-yl-4-pyridin-2-yl-1H-imidazol-2-yl)benzamide] results in increased expression of TSPO mRNA (PMID 27188386)
- [NOG protein co-treated with Valproic Acid co-treated with dorsomorphin co-treated with 4-(5-benzo(1,3)dioxol-5-yl-4-pyridin-2-yl-1H-imidazol-2-yl)benzamide] results in increased expression of TTC29 mRNA (PMID 27188386)
- [NOG protein co-treated with Valproic Acid co-treated with dorsomorphin co-treated with 4-(5-benzo(1,3)dioxol-5-yl-4-pyridin-2-yl-1H-imidazol-2-yl)benzamide] results in increased expression of TTC39C mRNA (PMID 27188386)
- [NOG protein co-treated with Valproic Acid co-treated with dorsomorphin co-treated with 4-(5-benzo(1,3)dioxol-5-yl-4-pyridin-2-yl-1H-imidazol-2-yl)benzamide] results in increased expression of TTC3 mRNA (PMID 27188386)
- [NOG protein co-treated with Valproic Acid co-treated with dorsomorphin co-treated with 4-(5-benzo(1,3)dioxol-5-yl-4-pyridin-2-yl-1H-imidazol-2-yl)benzamide] results in increased expression of TTLL11 mRNA (PMID 27188386)
- [NOG protein co-treated with Valproic Acid co-treated with dorsomorphin co-treated with 4-(5-benzo(1,3)dioxol-5-yl-4-pyridin-2-yl-1H-imidazol-2-yl)benzamide] results in increased expression of TWIST1 mRNA (PMID 27188386)
- [NOG protein co-treated with Valproic Acid co-treated with dorsomorphin co-treated with 4-(5-benzo(1,3)dioxol-5-yl-4-pyridin-2-yl-1H-imidazol-2-yl)benzamide] results in increased expression of TXNL4B mRNA (PMID 27188386)
- [NOG protein co-treated with Valproic Acid co-treated with dorsomorphin co-treated with 4-(5-benzo(1,3)dioxol-5-yl-4-pyridin-2-yl-1H-imidazol-2-yl)benzamide] results in increased expression of UBASH3B mRNA (PMID 27188386)
- [NOG protein co-treated with Valproic Acid co-treated with dorsomorphin co-treated with 4-(5-benzo(1,3)dioxol-5-yl-4-pyridin-2-yl-1H-imidazol-2-yl)benzamide] results in increased expression of UBL3 mRNA (PMID 27188386)
- [NOG protein co-treated with Valproic Acid co-treated with dorsomorphin co-treated with 4-(5-benzo(1,3)dioxol-5-yl-4-pyridin-2-yl-1H-imidazol-2-yl)benzamide] results in increased expression of UCHL1 mRNA (PMID 27188386)
- [NOG protein co-treated with Valproic Acid co-treated with dorsomorphin co-treated with 4-(5-benzo(1,3)dioxol-5-yl-4-pyridin-2-yl-1H-imidazol-2-yl)benzamide] results in increased expression of UCHL3 mRNA (PMID 27188386)
- [NOG protein co-treated with Valproic Acid co-treated with dorsomorphin co-treated with 4-(5-benzo(1,3)dioxol-5-yl-4-pyridin-2-yl-1H-imidazol-2-yl)benzamide] results in increased expression of UCHL5 mRNA (PMID 27188386)
- [NOG protein co-treated with Valproic Acid co-treated with dorsomorphin co-treated with 4-(5-benzo(1,3)dioxol-5-yl-4-pyridin-2-yl-1H-imidazol-2-yl)benzamide] results in increased expression of UGGT2 mRNA (PMID 27188386)
- [NOG protein co-treated with Valproic Acid co-treated with dorsomorphin co-treated with 4-(5-benzo(1,3)dioxol-5-yl-4-pyridin-2-yl-1H-imidazol-2-yl)benzamide] results in increased expression of UGP2 mRNA (PMID 27188386)
- [NOG protein co-treated with Valproic Acid co-treated with dorsomorphin co-treated with 4-(5-benzo(1,3)dioxol-5-yl-4-pyridin-2-yl-1H-imidazol-2-yl)benzamide] results in increased expression of UGT2B28 mRNA (PMID 27188386)
- [NOG protein co-treated with Valproic Acid co-treated with dorsomorphin co-treated with 4-(5-benzo(1,3)dioxol-5-yl-4-pyridin-2-yl-1H-imidazol-2-yl)benzamide] results in increased expression of UGT3A1 mRNA (PMID 27188386)
- [NOG protein co-treated with Valproic Acid co-treated with dorsomorphin co-treated with 4-(5-benzo(1,3)dioxol-5-yl-4-pyridin-2-yl-1H-imidazol-2-yl)benzamide] results in increased expression of UGT8 mRNA (PMID 27188386)
- [NOG protein co-treated with Valproic Acid co-treated with dorsomorphin co-treated with 4-(5-benzo(1,3)dioxol-5-yl-4-pyridin-2-yl-1H-imidazol-2-yl)benzamide] results in increased expression of UHRF1 mRNA (PMID 27188386)
- [NOG protein co-treated with Valproic Acid co-treated with dorsomorphin co-treated with 4-(5-benzo(1,3)dioxol-5-yl-4-pyridin-2-yl-1H-imidazol-2-yl)benzamide] results in increased expression of UNC5C mRNA (PMID 27188386)
- [NOG protein co-treated with Valproic Acid co-treated with dorsomorphin co-treated with 4-(5-benzo(1,3)dioxol-5-yl-4-pyridin-2-yl-1H-imidazol-2-yl)benzamide] results in increased expression of UNC80 mRNA (PMID 27188386)
- [NOG protein co-treated with Valproic Acid co-treated with dorsomorphin co-treated with 4-(5-benzo(1,3)dioxol-5-yl-4-pyridin-2-yl-1H-imidazol-2-yl)benzamide] results in increased expression of UQCR10 mRNA (PMID 27188386)
- [NOG protein co-treated with Valproic Acid co-treated with dorsomorphin co-treated with 4-(5-benzo(1,3)dioxol-5-yl-4-pyridin-2-yl-1H-imidazol-2-yl)benzamide] results in increased expression of USP15 mRNA (PMID 27188386)
- [NOG protein co-treated with Valproic Acid co-treated with dorsomorphin co-treated with 4-(5-benzo(1,3)dioxol-5-yl-4-pyridin-2-yl-1H-imidazol-2-yl)benzamide] results in increased expression of USP18 mRNA (PMID 27188386)
- [NOG protein co-treated with Valproic Acid co-treated with dorsomorphin co-treated with 4-(5-benzo(1,3)dioxol-5-yl-4-pyridin-2-yl-1H-imidazol-2-yl)benzamide] results in increased expression of USP25 mRNA (PMID 27188386)
- [NOG protein co-treated with Valproic Acid co-treated with dorsomorphin co-treated with 4-(5-benzo(1,3)dioxol-5-yl-4-pyridin-2-yl-1H-imidazol-2-yl)benzamide] results in increased expression of USP28 mRNA (PMID 27188386)
- [NOG protein co-treated with Valproic Acid co-treated with dorsomorphin co-treated with 4-(5-benzo(1,3)dioxol-5-yl-4-pyridin-2-yl-1H-imidazol-2-yl)benzamide] results in increased expression of USP43 mRNA (PMID 27188386)
- [NOG protein co-treated with Valproic Acid co-treated with dorsomorphin co-treated with 4-(5-benzo(1,3)dioxol-5-yl-4-pyridin-2-yl-1H-imidazol-2-yl)benzamide] results in increased expression of USP48 mRNA (PMID 27188386)
- [NOG protein co-treated with Valproic Acid co-treated with dorsomorphin co-treated with 4-(5-benzo(1,3)dioxol-5-yl-4-pyridin-2-yl-1H-imidazol-2-yl)benzamide] results in increased expression of USP6NL mRNA (PMID 27188386)
- [NOG protein co-treated with Valproic Acid co-treated with dorsomorphin co-treated with 4-(5-benzo(1,3)dioxol-5-yl-4-pyridin-2-yl-1H-imidazol-2-yl)benzamide] results in increased expression of UTRN mRNA (PMID 27188386)
- [NOG protein co-treated with Valproic Acid co-treated with dorsomorphin co-treated with 4-(5-benzo(1,3)dioxol-5-yl-4-pyridin-2-yl-1H-imidazol-2-yl)benzamide] results in increased expression of VAMP5 mRNA (PMID 27188386)
- [NOG protein co-treated with Valproic Acid co-treated with dorsomorphin co-treated with 4-(5-benzo(1,3)dioxol-5-yl-4-pyridin-2-yl-1H-imidazol-2-yl)benzamide] results in increased expression of VAMP8 mRNA (PMID 27188386)
- [NOG protein co-treated with Valproic Acid co-treated with dorsomorphin co-treated with 4-(5-benzo(1,3)dioxol-5-yl-4-pyridin-2-yl-1H-imidazol-2-yl)benzamide] results in increased expression of VASH2 mRNA (PMID 27188386)
- [NOG protein co-treated with Valproic Acid co-treated with dorsomorphin co-treated with 4-(5-benzo(1,3)dioxol-5-yl-4-pyridin-2-yl-1H-imidazol-2-yl)benzamide] results in increased expression of VCAN mRNA (PMID 27188386)
- [NOG protein co-treated with Valproic Acid co-treated with dorsomorphin co-treated with 4-(5-benzo(1,3)dioxol-5-yl-4-pyridin-2-yl-1H-imidazol-2-yl)benzamide] results in increased expression of VDR mRNA (PMID 27188386)
- [NOG protein co-treated with Valproic Acid co-treated with dorsomorphin co-treated with 4-(5-benzo(1,3)dioxol-5-yl-4-pyridin-2-yl-1H-imidazol-2-yl)benzamide] results in increased expression of VGLL1 mRNA (PMID 27188386)
- [NOG protein co-treated with Valproic Acid co-treated with dorsomorphin co-treated with 4-(5-benzo(1,3)dioxol-5-yl-4-pyridin-2-yl-1H-imidazol-2-yl)benzamide] results in increased expression of VGLL3 mRNA (PMID 27188386)
- [NOG protein co-treated with Valproic Acid co-treated with dorsomorphin co-treated with 4-(5-benzo(1,3)dioxol-5-yl-4-pyridin-2-yl-1H-imidazol-2-yl)benzamide] results in increased expression of VHRT mRNA (PMID 27188386)
- [NOG protein co-treated with Valproic Acid co-treated with dorsomorphin co-treated with 4-(5-benzo(1,3)dioxol-5-yl-4-pyridin-2-yl-1H-imidazol-2-yl)benzamide] results in increased expression of VKORC1 mRNA (PMID 27188386)
- [NOG protein co-treated with Valproic Acid co-treated with dorsomorphin co-treated with 4-(5-benzo(1,3)dioxol-5-yl-4-pyridin-2-yl-1H-imidazol-2-yl)benzamide] results in increased expression of VMP1 mRNA (PMID 27188386)
- [NOG protein co-treated with Valproic Acid co-treated with dorsomorphin co-treated with 4-(5-benzo(1,3)dioxol-5-yl-4-pyridin-2-yl-1H-imidazol-2-yl)benzamide] results in increased expression of VPS13A mRNA (PMID 27188386)
- [NOG protein co-treated with Valproic Acid co-treated with dorsomorphin co-treated with 4-(5-benzo(1,3)dioxol-5-yl-4-pyridin-2-yl-1H-imidazol-2-yl)benzamide] results in increased expression of VTCN1 mRNA (PMID 27188386)
- [NOG protein co-treated with Valproic Acid co-treated with dorsomorphin co-treated with 4-(5-benzo(1,3)dioxol-5-yl-4-pyridin-2-yl-1H-imidazol-2-yl)benzamide] results in increased expression of WARS1 mRNA (PMID 27188386)
- [NOG protein co-treated with Valproic Acid co-treated with dorsomorphin co-treated with 4-(5-benzo(1,3)dioxol-5-yl-4-pyridin-2-yl-1H-imidazol-2-yl)benzamide] results in increased expression of WASIR2 mRNA (PMID 27188386)
- [NOG protein co-treated with Valproic Acid co-treated with dorsomorphin co-treated with 4-(5-benzo(1,3)dioxol-5-yl-4-pyridin-2-yl-1H-imidazol-2-yl)benzamide] results in increased expression of WDPCP mRNA (PMID 27188386)
- [NOG protein co-treated with Valproic Acid co-treated with dorsomorphin co-treated with 4-(5-benzo(1,3)dioxol-5-yl-4-pyridin-2-yl-1H-imidazol-2-yl)benzamide] results in increased expression of WDR17 mRNA (PMID 27188386)
- [NOG protein co-treated with Valproic Acid co-treated with dorsomorphin co-treated with 4-(5-benzo(1,3)dioxol-5-yl-4-pyridin-2-yl-1H-imidazol-2-yl)benzamide] results in increased expression of WDR47 mRNA (PMID 27188386)
- [NOG protein co-treated with Valproic Acid co-treated with dorsomorphin co-treated with 4-(5-benzo(1,3)dioxol-5-yl-4-pyridin-2-yl-1H-imidazol-2-yl)benzamide] results in increased expression of WDR72 mRNA (PMID 27188386)
- [NOG protein co-treated with Valproic Acid co-treated with dorsomorphin co-treated with 4-(5-benzo(1,3)dioxol-5-yl-4-pyridin-2-yl-1H-imidazol-2-yl)benzamide] results in increased expression of WDR77 mRNA (PMID 27188386)
- [NOG protein co-treated with Valproic Acid co-treated with dorsomorphin co-treated with 4-(5-benzo(1,3)dioxol-5-yl-4-pyridin-2-yl-1H-imidazol-2-yl)benzamide] results in increased expression of WDSUB1 mRNA (PMID 27188386)
- [NOG protein co-treated with Valproic Acid co-treated with dorsomorphin co-treated with 4-(5-benzo(1,3)dioxol-5-yl-4-pyridin-2-yl-1H-imidazol-2-yl)benzamide] results in increased expression of WFDC21P mRNA (PMID 27188386)
- [NOG protein co-treated with Valproic Acid co-treated with dorsomorphin co-treated with 4-(5-benzo(1,3)dioxol-5-yl-4-pyridin-2-yl-1H-imidazol-2-yl)benzamide] results in increased expression of WFDC2 mRNA (PMID 27188386)
- [NOG protein co-treated with Valproic Acid co-treated with dorsomorphin co-treated with 4-(5-benzo(1,3)dioxol-5-yl-4-pyridin-2-yl-1H-imidazol-2-yl)benzamide] results in increased expression of WIF1 mRNA (PMID 27188386)
- [NOG protein co-treated with Valproic Acid co-treated with dorsomorphin co-treated with 4-(5-benzo(1,3)dioxol-5-yl-4-pyridin-2-yl-1H-imidazol-2-yl)benzamide] results in increased expression of WLS mRNA (PMID 27188386)
- [NOG protein co-treated with Valproic Acid co-treated with dorsomorphin co-treated with 4-(5-benzo(1,3)dioxol-5-yl-4-pyridin-2-yl-1H-imidazol-2-yl)benzamide] results in increased expression of WNT2 mRNA (PMID 27188386)
- [NOG protein co-treated with Valproic Acid co-treated with dorsomorphin co-treated with 4-(5-benzo(1,3)dioxol-5-yl-4-pyridin-2-yl-1H-imidazol-2-yl)benzamide] results in increased expression of WNT4 mRNA (PMID 27188386)
